CLN8-AS1 (Homo sapiens): relations recorded in Comparative Toxicogenomics Database

CLN8-AS1 is affected by aristolochic acid A [PMID 33212167].